A compound

## Properties
* Formula: C3H2OSR2

## Reactions
* Acyl-[acyl-carrier protein] + NAD+ <=> this compound + NADH + H+ (R01403, EC 1.3.1.9)
* Acyl-[acyl-carrier protein] + NADP+ <=> this compound + NADPH + H+ (R01404, EC 1.3.1.10, 1.3.1.104)
* (3R)-3-Hydroxyacyl-[acyl-carrier protein] <=> this compound + H2O (R10208, EC 4.2.1.59, 4.2.1.-)
* (3R)-3-[(Carboxylmethyl)amino]fatty acid + Acyl-carrier protein <=> this compound + Glycine + H2O (R13038, EC 4.3.2.11)

## Pathways
* Fatty acid biosynthesis (map00061)
* Metabolic pathways (map01100)

The compound described above: trans-2,3-Dehydroacyl-[acyl-carrier protein]
KEGG compound C00693
Also called: trans-2-Enoyl-[acyl-carrier protein]; (2E)-Unsaturated fatty acyl-[acyl-carrier protein]

## Comment
* Generic compound in reaction hierarchy
* S-R = acyl-carrier protein

## Cross-references
* PubChem: 3961
